phenol degradation (BRENDA pathway; reactions matched in BKMS-react)

1. (+)-muconolactone = (4,5-dihydro-5-oxofuran-2-yl)-acetate
   enzyme: muconolactone DELTA-isomerase (EC 5.3.3.4)
   note: natural substrates
   ids: KEGG R06990; MetaCyc MUCONOLACTONE-DELTA-ISOMERASE-RXN; BRENDA BR2
2. 4-hydroxybenzoate = phenol + CO2
   enzyme: gamma-resorcylate decarboxylase (EC 4.1.1.103); 4-hydroxybenzoate decarboxylase (EC 4.1.1.61) [Bacillus subtilis subsp. subtilis str. 168 bsdC]
   note: natural substrates
   ids: KEGG R01238; MetaCyc 4-HYDROXYBENZOATE-DECARBOXYLASE-RXN; SABIO-RK 1461; BRENDA BR322
3. ATP + 4-hydroxybenzoate + CoA = AMP + diphosphate + 4-hydroxybenzoyl-CoA
   enzyme: 4-hydroxybenzoate-CoA ligase (EC 6.2.1.27) [Arabidopsis thaliana 4CLL6]
   note: natural substrates
   ids: KEGG R01300; MetaCyc 4-HYDROXYBENZOATE--COA-LIGASE-RXN; SABIO-RK 1515; BRENDA BR48381
4. (S)-4-hydroxy-2-oxopentanoate = (2Z)-2-hydroxypenta-2,4-dienoate + H2O
   enzyme: 2-oxopent-4-enoate hydratase (EC 4.2.1.80) [Escherichia coli K-12 mhpD]
   note: natural substrates
   ids: MetaCyc 2-OXOPENT-4-ENOATE-HYDRATASE-RXN; BRENDA BR48326
5. nitrobenzene + NADH + O2 = catechol + nitrite + NAD+
   enzyme: nitroarene dioxygenase (EC 1.14.12.23)
   note: natural substrates
   ids: KEGG R07706; MetaCyc RXN-3661; BRENDA BR51354
6. 4-methylsalicylate + NADH + O2 = 1,2-dihydroxy-4-methylbenzene + CO2 + NAD+ + H2O
   enzyme: salicylate 1-monooxygenase (EC 1.14.13.1)
   note: natural substrates
   ids: KEGG R06939; MetaCyc RXN-10078; BRENDA BS375902
7. benzoyl-CoA + oxidized ferredoxin + H2O = 4-hydroxybenzoyl-CoA + reduced ferredoxin
   enzyme: 4-hydroxybenzoyl-CoA reductase (EC 1.1.7.1)
   note: natural substrates, protein
   ids: KEGG R05316; BRENDA BR29449
8. 4-hydroxy-2-oxovalerate = pyruvate + acetaldehyde
   enzyme: 4-hydroxy-2-oxoheptanedioate aldolase (EC 4.1.2.52); 4-hydroxy-4-methyl-2-oxoglutarate aldolase (EC 4.1.3.17) [Saccharomyces cerevisiae S288C YER010C; Arabidopsis thaliana At3g02770, At5g16450, At5g56260]; 4-hydroxy-2-oxovalerate aldolase (EC 4.1.3.39) [Escherichia coli K-12 mhpE]; 4-hydroxy-2-oxohexanoate aldolase (EC 4.1.3.43)
   note: natural substrates
   ids: KEGG R00750; SABIO-RK 1109; BRENDA BS378393
9. phenol + NADPH + H+ + O2 = catechol + NADP+ + H2O
   enzyme: phenol 2-monooxygenase (NADPH) (EC 1.14.13.7); phenol 2-monooxygenase (FADH2) (EC 1.14.14.20)
   note: natural substrates
   ids: KEGG R00815; MetaCyc PHENOL-2-MONOOXYGENASE-RXN; BRENDA BR40412
10. catechol + O2 = cis,cis-muconate
   enzyme: catechol 1,2-dioxygenase (EC 1.13.11.1); protocatechuate 3,4-dioxygenase (EC 1.13.11.3); hydroxyquinol 1,2-dioxygenase (EC 1.13.11.37)
   note: natural substrates
   ids: KEGG R00817; MetaCyc CATECHOL-12-DIOXYGENASE-RXN; SABIO-RK 1160; BRENDA BR37023
11. catechol + O2 = 2-hydroxymuconate-6-semialdehyde
   enzyme: 3-carboxyethylcatechol 2,3-dioxygenase (EC 1.13.11.16) [Escherichia coli K-12 mhpB]; catechol 2,3-dioxygenase (EC 1.13.11.2) [Bacillus subtilis subsp. subtilis str. 168 catE]; chloridazon-catechol dioxygenase (EC 1.13.11.36); hydroxyquinol 1,2-dioxygenase (EC 1.13.11.37); biphenyl-2,3-diol 1,2-dioxygenase (EC 1.13.11.39)
   note: natural substrates
   ids: KEGG R00816; MetaCyc CATECHOL-23-DIOXYGENASE-RXN; SABIO-RK 1159; BRENDA BR40485
12. 2-hydroxymuconate-6-semialdehyde + NAD+ + H2O = (2Z,4E)-2-hydroxyhexa-2,4-dienedioate + NADH + 2 H+
   enzyme: aminomuconate-semialdehyde dehydrogenase (EC 1.2.1.32) [Homo sapiens ALDH8A1; Mus musculus Aldh8a1]; 2-hydroxymuconate-6-semialdehyde dehydrogenase (EC 1.2.1.85)
   note: natural substrates
   ids: KEGG R02762; MetaCyc RXN-8527; BRENDA BR50236,BS258087,BS370776
13. 2-hydroxymuconate-6-semialdehyde + H2O = formate + 2-oxopent-4-enoate
   enzyme: 2-hydroxymuconate-6-semialdehyde hydrolase (EC 3.7.1.9)
   note: natural substrates
   ids: KEGG R02604; BRENDA BR26140
14. (2Z,4E)-2-hydroxyhexa-2,4-dienedioate = (3E)-2-oxohex-3-enedioate
   enzyme: 2-hydroxymuconate tautomerase (EC 5.3.2.6) [Bacillus subtilis subsp. subtilis str. 168 ywhB];  (EC 5.3.2.M1)
   note: |FRAME: CPD-13339| spontaneously converts to |FRAME: CPD-8742| in an aqueous solution, but the process is slow (about a 7-min half-life under the experimental conditions) |CITS: [9573204]|.; natural substrates
   ids: KEGG R03966; MetaCyc RXN-12354,RXN-8529; SABIO-RK 3703; BRENDA BR50210,BS419260,BS419261,BS419897
15. (3E)-2-oxohex-3-enedioate = 2-oxopent-4-enoate + CO2
   enzyme: 2-oxo-3-hexenedioate decarboxylase (EC 4.1.1.77)
   note: natural substrates
   ids: BRENDA BR338
Gene names in square brackets are Swiss-Prot proteins with that EC number.